Organism: Clostridium botulinum (strain Okra / Type B1)

Sub-pathway: glycine from L-serine
Step 1 of 1: Serine hydroxymethyltransferase, gene glyA (CLD_1970), UniProt B1IJJ8, EC 2.1.2.1
  (6R)-5,10-methylene-5,6,7,8-tetrahydrofolate + glycine + H2O = (6S)-5,6,7,8-tetrahydrofolate + L-serine [RHEA:15481]
  Cofactors: pyridoxal 5'-phosphate
  Location: Cytoplasm
  Evidence for the pathway: by sequence model

Pathway: glycine biosynthesis (amino-acid biosynthesis) in Clostridium botulinum (strain Okra / Type B1).
